Type: protein
Organism: Homo sapiens

Curated causal relations that act on it:
FGF2 (Fibroblast growth factor 2) increases the expression of [this protein] by transcriptional regulation (indirect).
  Evidence (PMID 19049325; Homo sapiens, MC3T3-E1(C4) cell): FGF2 increases PC-1 and Ank expression while inhibiting Tnap expression in primary pre-osteoblast cells. Additionally, we show that the induction of PC-1 by FGF2 is cell type specific and mediated by the transcription factor, Runx2.

TGFB1 (Transforming growth factor beta-1 proprotein) increases the expression of [this protein] by transcriptional regulation (indirect).
  Evidence (PMID 20930330; Homo sapiens): TGF-β1 was shown to stimulate ANK and PC-1 expression in articular chondrocytes, and subsequent ePPi level, as well as to increase ePi uptake by inducing PiT-1 expression in a chondrogenic cell line.

Regulated entity: ANKH
Identifier: Q9HCJ1
Protein name: Mineralization regulator ANKH